Curated chemical-gene interactions, Comparative Toxicogenomics Database (part 2 of 9)
Organism: Rattus norvegicus

- morin inhibits the reaction [[the compound co-treated with diethyl phthalate] results in decreased activity of CAT protein] (PMID 35900689)
- [bisphenol A co-treated with bisphenol F co-treated with the compound] results in decreased expression of CBX3 mRNA (PMID 36041667)
- [bisphenol A co-treated with bisphenol F co-treated with the compound] results in decreased expression of CBX6 mRNA (PMID 36041667)
- [bisphenol A co-treated with bisphenol F co-treated with the compound] results in decreased expression of CBX7 mRNA (PMID 36041667)
- [bisphenol A co-treated with bisphenol F co-treated with the compound] results in increased expression of CCDC124 mRNA (PMID 36041667)
- [bisphenol A co-treated with bisphenol F co-treated with the compound] results in decreased expression of CCDC152 mRNA (PMID 36041667)
- [bisphenol A co-treated with bisphenol F co-treated with the compound] results in decreased expression of CCDC153 mRNA (PMID 36041667)
- [bisphenol A co-treated with bisphenol F co-treated with the compound] results in increased expression of CCDC18 mRNA (PMID 36041667)
- [bisphenol A co-treated with bisphenol F co-treated with the compound] results in increased expression of CCDC34 mRNA (PMID 36041667)
- [bisphenol A co-treated with bisphenol F co-treated with the compound] results in increased expression of CCDC57 mRNA (PMID 36041667)
- [bisphenol A co-treated with bisphenol F co-treated with the compound] results in increased expression of CCDC92 mRNA (PMID 36041667)
- [bisphenol A co-treated with bisphenol F co-treated with the compound] results in decreased expression of CCL24 mRNA (PMID 36041667)
- [bisphenol A co-treated with bisphenol F co-treated with the compound] results in decreased expression of CCM2 mRNA (PMID 36041667)
- [bisphenol A co-treated with bisphenol F co-treated with the compound] results in decreased expression of CCND3 mRNA (PMID 36041667)
- [bisphenol A co-treated with bisphenol F co-treated with the compound] results in increased expression of CCNY mRNA (PMID 36041667)
- [bisphenol A co-treated with bisphenol F co-treated with the compound] results in decreased expression of CCR9 mRNA (PMID 36041667)
- [bisphenol A co-treated with bisphenol F co-treated with the compound] results in increased expression of CCS mRNA (PMID 36041667)
- [bisphenol A co-treated with bisphenol F co-treated with the compound] results in increased expression of CCT3 mRNA (PMID 36041667)
- [bisphenol A co-treated with bisphenol F co-treated with the compound] results in decreased expression of CD14 mRNA (PMID 36041667)
- [bisphenol A co-treated with bisphenol F co-treated with the compound] results in decreased expression of CD247 mRNA (PMID 36041667)
- [bisphenol A co-treated with bisphenol F co-treated with the compound] results in decreased expression of CD38 mRNA (PMID 36041667)
- [bisphenol A co-treated with bisphenol F co-treated with the compound] results in increased expression of CD47 mRNA (PMID 36041667)
- [bisphenol A co-treated with bisphenol F co-treated with the compound] results in increased expression of CD81 mRNA (PMID 36041667)
- [bisphenol A co-treated with bisphenol F co-treated with the compound] results in increased expression of CD86 mRNA (PMID 36041667)
- [bisphenol A co-treated with bisphenol F co-treated with the compound] results in decreased expression of CDC14B mRNA (PMID 36041667)
- [bisphenol A co-treated with bisphenol F co-treated with the compound] results in decreased expression of CDC23 mRNA (PMID 36041667)
- [bisphenol A co-treated with bisphenol F co-treated with the compound] results in decreased expression of CDC34 mRNA (PMID 36041667)
- [bisphenol A co-treated with bisphenol F co-treated with the compound] results in decreased expression of CDC37 mRNA (PMID 36041667)
- [bisphenol A co-treated with bisphenol F co-treated with the compound] results in increased expression of CDC42 mRNA (PMID 36041667)
- [bisphenol A co-treated with bisphenol F co-treated with the compound] results in decreased expression of CDC42BPB mRNA (PMID 36041667)
- [bisphenol A co-treated with bisphenol F co-treated with the compound] results in increased expression of CDC42EP4 mRNA (PMID 36041667)
- [bisphenol A co-treated with bisphenol F co-treated with the compound] results in decreased expression of CDH18 mRNA (PMID 36041667)
- [bisphenol A co-treated with bisphenol F co-treated with the compound] results in decreased expression of CDH9 mRNA (PMID 36041667)
- [bisphenol A co-treated with bisphenol F co-treated with the compound] results in decreased expression of CDK11B mRNA (PMID 36041667)
- [bisphenol A co-treated with bisphenol F co-treated with the compound] results in increased expression of CDK4 mRNA (PMID 36041667)
- [bisphenol A co-treated with bisphenol F co-treated with the compound] results in decreased expression of CDK5 mRNA (PMID 36041667)
- [bisphenol A co-treated with bisphenol F co-treated with the compound] results in increased expression of CDK5RAP1 mRNA (PMID 36041667)
- [bisphenol A co-treated with bisphenol F co-treated with the compound] results in decreased expression of CDKL1 mRNA (PMID 36041667)
- [bisphenol A co-treated with bisphenol F co-treated with the compound] results in increased expression of CDKN1A mRNA (PMID 36041667)
- [bisphenol A co-treated with bisphenol F co-treated with the compound] results in increased expression of CDKN1B mRNA (PMID 36041667)
- [bisphenol A co-treated with bisphenol F co-treated with the compound] results in decreased expression of CDR2L mRNA (PMID 36041667)
- [bisphenol A co-treated with bisphenol F co-treated with the compound] results in decreased expression of CDV3 mRNA (PMID 36041667)
- [bisphenol A co-treated with bisphenol F co-treated with the compound] results in increased expression of CENATAC mRNA (PMID 36041667)
- [bisphenol A co-treated with bisphenol F co-treated with the compound] results in increased expression of CENPV mRNA (PMID 36041667)
- [bisphenol A co-treated with bisphenol F co-treated with the compound] results in decreased expression of CEP131 mRNA (PMID 36041667)
- [bisphenol A co-treated with bisphenol F co-treated with the compound] results in decreased expression of CERS3 mRNA (PMID 36041667)
- [bisphenol A co-treated with bisphenol F co-treated with the compound] results in decreased expression of CERS4 mRNA (PMID 36041667)
- [bisphenol A co-treated with bisphenol F co-treated with the compound] results in decreased expression of CERS5 mRNA (PMID 36041667)
- [bisphenol A co-treated with bisphenol F co-treated with the compound] results in decreased expression of CERT1 mRNA (PMID 36041667)
- [bisphenol A co-treated with bisphenol F co-treated with the compound] results in decreased expression of CFAP276 mRNA (PMID 36041667)
- [bisphenol A co-treated with bisphenol F co-treated with the compound] results in decreased expression of CFAP36 mRNA (PMID 36041667)
- [bisphenol A co-treated with bisphenol F co-treated with the compound] results in decreased expression of CFAP418 mRNA (PMID 36041667)
- [bisphenol A co-treated with bisphenol F co-treated with the compound] results in increased expression of CFAP91 mRNA (PMID 36041667)
- [bisphenol A co-treated with bisphenol F co-treated with the compound] results in increased expression of CFL1 mRNA (PMID 36041667)
- [bisphenol A co-treated with bisphenol F co-treated with the compound] results in decreased expression of CFLAR mRNA (PMID 36041667)
- [bisphenol A co-treated with bisphenol F co-treated with the compound] results in increased expression of CHADL mRNA (PMID 36041667)
- [bisphenol A co-treated with bisphenol F co-treated with the compound] results in decreased expression of CHD4 mRNA (PMID 36041667)
- [bisphenol A co-treated with bisphenol F co-treated with the compound] results in decreased expression of CHD5 mRNA (PMID 36041667)
- [bisphenol A co-treated with bisphenol F co-treated with the compound] results in increased expression of CHEK2 mRNA (PMID 36041667)
- [bisphenol A co-treated with bisphenol F co-treated with the compound] results in increased expression of CHL1 mRNA (PMID 36041667)
- [bisphenol A co-treated with bisphenol F co-treated with the compound] results in decreased expression of CHMP1A mRNA (PMID 36041667)
- [bisphenol A co-treated with bisphenol F co-treated with the compound] results in increased expression of CHMP2A mRNA (PMID 36041667)
- [bisphenol A co-treated with bisphenol F co-treated with the compound] results in decreased expression of CHMP3 mRNA (PMID 36041667)
- [bisphenol A co-treated with bisphenol F co-treated with the compound] results in decreased expression of CHMP4B mRNA (PMID 36041667)
- [bisphenol A co-treated with bisphenol F co-treated with the compound] results in decreased expression of CHMP4BL1 mRNA (PMID 36041667)
- [bisphenol A co-treated with bisphenol F co-treated with the compound] results in increased expression of CHN1 mRNA (PMID 36041667)
- [bisphenol A co-treated with bisphenol F co-treated with the compound] results in decreased expression of CHRDL2 mRNA (PMID 36041667)
- [bisphenol A co-treated with bisphenol F co-treated with the compound] results in decreased expression of CHRNA7 mRNA (PMID 36041667)
- [bisphenol A co-treated with bisphenol F co-treated with the compound] results in increased expression of CHST1 mRNA (PMID 36041667)
- [bisphenol A co-treated with bisphenol F co-treated with the compound] results in increased expression of CHST12 mRNA (PMID 36041667)
- [bisphenol A co-treated with bisphenol F co-treated with the compound] results in decreased expression of CIDEB mRNA (PMID 36041667)
- [bisphenol A co-treated with bisphenol F co-treated with the compound] results in decreased expression of CIMIP2A mRNA (PMID 36041667)
- [bisphenol A co-treated with bisphenol F co-treated with the compound] results in increased expression of CKB mRNA (PMID 36041667)
- [bisphenol A co-treated with bisphenol F co-treated with the compound] results in increased expression of CKMT1 mRNA (PMID 36041667)
- [bisphenol A co-treated with bisphenol F co-treated with the compound] results in decreased expression of CLASRP mRNA (PMID 36041667)
- [bisphenol A co-treated with bisphenol F co-treated with the compound] results in decreased expression of CLDN15 mRNA (PMID 36041667)
- [bisphenol A co-treated with bisphenol F co-treated with the compound] results in decreased expression of CLEC2G mRNA (PMID 36041667)
- [bisphenol A co-treated with bisphenol F co-treated with the compound] results in decreased expression of CLEC4A1 mRNA (PMID 36041667)
- [bisphenol A co-treated with bisphenol F co-treated with the compound] results in decreased expression of CLEC5A mRNA (PMID 36041667)
- [bisphenol A co-treated with bisphenol F co-treated with the compound] results in increased expression of CLPP mRNA (PMID 36041667)
- [bisphenol A co-treated with bisphenol F co-treated with the compound] results in decreased expression of CLPTM1 mRNA (PMID 36041667)
- [bisphenol A co-treated with bisphenol F co-treated with the compound] results in decreased expression of CLSTN3 mRNA (PMID 36041667)
- [bisphenol A co-treated with bisphenol F co-treated with the compound] results in decreased expression of CLTA mRNA (PMID 36041667)
- [bisphenol A co-treated with bisphenol F co-treated with the compound] results in decreased expression of CLTC mRNA (PMID 36041667)
- [bisphenol A co-treated with bisphenol F co-treated with the compound] results in increased expression of CLU mRNA (PMID 36041667)
- [bisphenol A co-treated with bisphenol F co-treated with the compound] results in decreased expression of CMIP mRNA (PMID 36041667)
- [bisphenol A co-treated with bisphenol F co-treated with the compound] results in decreased expression of CNOT6 mRNA (PMID 36041667)
- [bisphenol A co-treated with bisphenol F co-treated with the compound] results in increased expression of CNP mRNA (PMID 36041667)
- [bisphenol A co-treated with bisphenol F co-treated with the compound] results in increased expression of CNPPD1 mRNA (PMID 36041667)
- [bisphenol A co-treated with bisphenol F co-treated with the compound] results in increased expression of CNPY2 mRNA (PMID 36041667)
- [bisphenol A co-treated with bisphenol F co-treated with the compound] results in decreased expression of COA8 mRNA (PMID 36041667)
- [bisphenol A co-treated with bisphenol F co-treated with the compound] results in increased expression of COG1 mRNA (PMID 36041667)
- [bisphenol A co-treated with bisphenol F co-treated with the compound] results in increased expression of COG4 mRNA (PMID 36041667)
- [bisphenol A co-treated with bisphenol F co-treated with the compound] results in decreased expression of COG8 mRNA (PMID 36041667)
- [bisphenol A co-treated with bisphenol F co-treated with the compound] results in increased expression of COPG1 mRNA (PMID 36041667)
- [bisphenol A co-treated with bisphenol F co-treated with the compound] results in increased expression of COPRS mRNA (PMID 36041667)
- [bisphenol A co-treated with bisphenol F co-treated with the compound] results in increased expression of COPZ1 mRNA (PMID 36041667)
- [bisphenol A co-treated with bisphenol F co-treated with the compound] results in increased expression of COQ6 mRNA (PMID 36041667)
- [bisphenol A co-treated with bisphenol F co-treated with the compound] results in increased expression of CORO1B mRNA (PMID 36041667)
- [bisphenol A co-treated with bisphenol F co-treated with the compound] results in increased expression of CORO6 mRNA (PMID 36041667)
- [bisphenol A co-treated with bisphenol F co-treated with the compound] results in increased expression of COX1 mRNA (PMID 36041667)
- [bisphenol A co-treated with bisphenol F co-treated with the compound] results in decreased expression of COX18 mRNA (PMID 36041667)
- [bisphenol A co-treated with bisphenol F co-treated with the compound] results in increased expression of COX2 mRNA (PMID 36041667)
- [bisphenol A co-treated with bisphenol F co-treated with the compound] results in increased expression of COX5B mRNA (PMID 36041667)
- [bisphenol A co-treated with bisphenol F co-treated with the compound] results in decreased expression of COX6B1 mRNA (PMID 36041667)
- [bisphenol A co-treated with bisphenol F co-treated with the compound] results in increased expression of COX7A2L mRNA (PMID 36041667)
- [bisphenol A co-treated with bisphenol F co-treated with the compound] results in increased expression of CPG1 mRNA (PMID 36041667)
- [bisphenol A co-treated with bisphenol F co-treated with the compound] results in increased expression of CPLX2 mRNA (PMID 36041667)
- [bisphenol A co-treated with bisphenol F co-treated with the compound] results in decreased expression of CPLX3 mRNA (PMID 36041667)
- [bisphenol A co-treated with bisphenol F co-treated with the compound] results in increased expression of CPT1C mRNA (PMID 36041667)
- [bisphenol A co-treated with bisphenol F co-treated with the compound] results in decreased expression of CRELD1 mRNA (PMID 36041667)
- [bisphenol A co-treated with bisphenol F co-treated with the compound] results in decreased expression of CRLF2 mRNA (PMID 36041667)
- [bisphenol A co-treated with bisphenol F co-treated with the compound] results in increased expression of CRNKL1 mRNA (PMID 36041667)
- [bisphenol A co-treated with bisphenol F co-treated with the compound] results in increased expression of CRP mRNA (PMID 36041667)
- [bisphenol A co-treated with bisphenol F co-treated with the compound] results in decreased expression of CRTC3 mRNA (PMID 36041667)
- [bisphenol A co-treated with bisphenol F co-treated with the compound] results in increased expression of CRY2 mRNA (PMID 36041667)
- [bisphenol A co-treated with bisphenol F co-treated with the compound] results in increased expression of CRYM mRNA (PMID 36041667)
- [bisphenol A co-treated with bisphenol F co-treated with the compound] results in decreased expression of CRYZL1 mRNA (PMID 36041667)
- [bisphenol A co-treated with bisphenol F co-treated with the compound] results in decreased expression of CSDE1 mRNA (PMID 36041667)
- [bisphenol A co-treated with bisphenol F co-treated with the compound] results in increased expression of CSNK1G1 mRNA (PMID 36041667)
- [bisphenol A co-treated with bisphenol F co-treated with the compound] results in decreased expression of CSNK1G2 mRNA (PMID 36041667)
- [bisphenol A co-treated with bisphenol F co-treated with the compound] results in decreased expression of CSNK1G3 mRNA (PMID 36041667)
- [bisphenol A co-treated with bisphenol F co-treated with the compound] results in decreased expression of CSNK2A2 mRNA (PMID 36041667)
- [bisphenol A co-treated with bisphenol F co-treated with the compound] results in decreased expression of CSRP1 mRNA (PMID 36041667)
- [bisphenol A co-treated with bisphenol F co-treated with the compound] results in decreased expression of CTDP1 mRNA (PMID 36041667)
- [bisphenol A co-treated with bisphenol F co-treated with the compound] results in decreased expression of CTDSPL2 mRNA (PMID 36041667)
- [bisphenol A co-treated with bisphenol F co-treated with the compound] results in increased expression of CTNNA1 mRNA (PMID 36041667)
- [bisphenol A co-treated with bisphenol F co-treated with the compound] results in increased expression of CTSA mRNA (PMID 36041667)
- [bisphenol A co-treated with bisphenol F co-treated with the compound] results in decreased expression of CTSD mRNA (PMID 36041667)
- [bisphenol A co-treated with bisphenol F co-treated with the compound] results in increased expression of CTSL mRNA (PMID 36041667)
- [bisphenol A co-treated with bisphenol F co-treated with the compound] results in increased expression of CTSS mRNA (PMID 36041667)
- [bisphenol A co-treated with bisphenol F co-treated with the compound] results in increased expression of CTSZ mRNA (PMID 36041667)
- [bisphenol A co-treated with bisphenol F co-treated with the compound] results in increased expression of CUL4A mRNA (PMID 36041667)
- [bisphenol A co-treated with bisphenol F co-treated with the compound] results in decreased expression of CUL9 mRNA (PMID 36041667)
- [bisphenol A co-treated with bisphenol F co-treated with the compound] results in increased expression of CUTA mRNA (PMID 36041667)
- [bisphenol A co-treated with bisphenol F co-treated with the compound] results in decreased expression of CWF19L1 mRNA (PMID 36041667)
- [bisphenol A co-treated with bisphenol F co-treated with the compound] results in decreased expression of CXXC5 mRNA (PMID 36041667)
- [bisphenol A co-treated with bisphenol F co-treated with the compound] results in increased expression of CYC1 mRNA (PMID 36041667)
- [bisphenol A co-treated with bisphenol F co-treated with the compound] results in increased expression of CYGB mRNA (PMID 36041667)
- [bisphenol A co-treated with bisphenol F co-treated with the compound] results in decreased expression of CYLD mRNA (PMID 36041667)
- [bisphenol A co-treated with bisphenol F co-treated with the compound] results in decreased expression of CYP26B1 mRNA (PMID 36041667)
- [bisphenol A co-treated with bisphenol F co-treated with the compound] results in decreased expression of CYP4A8 mRNA (PMID 36041667)
- [bisphenol A co-treated with bisphenol F co-treated with the compound] results in decreased expression of CYP4F6 mRNA (PMID 36041667)
- [bisphenol A co-treated with bisphenol F co-treated with the compound] results in decreased expression of CYTB mRNA (PMID 36041667)
- [bisphenol A co-treated with bisphenol F co-treated with the compound] results in increased expression of DALRD3 mRNA (PMID 36041667)
- [bisphenol A co-treated with bisphenol F co-treated with the compound] results in decreased expression of DAPK3 mRNA (PMID 36041667)
- [bisphenol A co-treated with bisphenol F co-treated with the compound] results in decreased expression of DAXX mRNA (PMID 36041667)
- [bisphenol A co-treated with bisphenol F co-treated with the compound] results in increased expression of DBNDD2 mRNA (PMID 36041667)
- [bisphenol A co-treated with bisphenol F co-treated with the compound] results in increased expression of DBP mRNA (PMID 36041667)
- [bisphenol A co-treated with bisphenol F co-treated with the compound] results in increased expression of DCAF12 mRNA (PMID 36041667)
- [bisphenol A co-treated with bisphenol F co-treated with the compound] results in increased expression of DCLK2 mRNA (PMID 36041667)
- [bisphenol A co-treated with bisphenol F co-treated with the compound] results in decreased expression of DCPS mRNA (PMID 36041667)
- [bisphenol A co-treated with bisphenol F co-treated with the compound] results in increased expression of DCTN6 mRNA (PMID 36041667)
- [bisphenol A co-treated with bisphenol F co-treated with the compound] results in decreased expression of DCUN1D1 mRNA (PMID 36041667)
- [bisphenol A co-treated with bisphenol F co-treated with the compound] results in decreased expression of DDA1 mRNA (PMID 36041667)
- [bisphenol A co-treated with bisphenol F co-treated with the compound] results in increased expression of DDAH1 mRNA (PMID 36041667)
- [bisphenol A co-treated with bisphenol F co-treated with the compound] results in decreased expression of DDB1 mRNA (PMID 36041667)
- [bisphenol A co-treated with bisphenol F co-treated with the compound] results in increased expression of DDIT3 mRNA (PMID 36041667)
- [bisphenol A co-treated with bisphenol F co-treated with the compound] results in decreased expression of DDIT4 mRNA (PMID 36041667)
- [bisphenol A co-treated with bisphenol F co-treated with the compound] results in decreased expression of DDR2 mRNA (PMID 36041667)
- [bisphenol A co-treated with bisphenol F co-treated with the compound] results in increased expression of DDX39A mRNA (PMID 36041667)
- [bisphenol A co-treated with bisphenol F co-treated with the compound] results in increased expression of DDX3X mRNA (PMID 36041667)
- [bisphenol A co-treated with bisphenol F co-treated with the compound] results in increased expression of DEF8 mRNA (PMID 36041667)
- [bisphenol A co-treated with bisphenol F co-treated with the compound] results in decreased expression of DENND3 mRNA (PMID 36041667)
- [bisphenol A co-treated with bisphenol F co-treated with the compound] results in increased expression of DENND6B mRNA (PMID 36041667)
- [bisphenol A co-treated with bisphenol F co-treated with the compound] results in decreased expression of DERPC mRNA (PMID 36041667)
- [bisphenol A co-treated with bisphenol F co-treated with the compound] results in increased expression of DGAT2 mRNA (PMID 36041667)
- [bisphenol A co-treated with bisphenol F co-treated with the compound] results in increased expression of DGCR6 mRNA (PMID 36041667)
- [bisphenol A co-treated with bisphenol F co-treated with the compound] results in increased expression of DGKB mRNA (PMID 36041667)
- [bisphenol A co-treated with bisphenol F co-treated with the compound] results in decreased expression of DHH mRNA (PMID 36041667)
- [bisphenol A co-treated with bisphenol F co-treated with the compound] results in increased expression of DHPS mRNA (PMID 36041667)
- [bisphenol A co-treated with bisphenol F co-treated with the compound] results in decreased expression of DHRSX mRNA (PMID 36041667)
- [bisphenol A co-treated with bisphenol F co-treated with the compound] results in increased expression of DIABLO mRNA (PMID 36041667)
- [bisphenol A co-treated with bisphenol F co-treated with the compound] results in decreased expression of DKC1 mRNA (PMID 36041667)
- [bisphenol A co-treated with bisphenol F co-treated with the compound] results in decreased expression of DLG4 mRNA (PMID 36041667)
- [bisphenol A co-treated with bisphenol F co-treated with the compound] results in decreased expression of DLGAP3 mRNA (PMID 36041667)
- [bisphenol A co-treated with bisphenol F co-treated with the compound] results in decreased expression of DLX3 mRNA (PMID 36041667)
- [bisphenol A co-treated with bisphenol F co-treated with the compound] results in decreased expression of DLX4 mRNA (PMID 36041667)
- [bisphenol A co-treated with bisphenol F co-treated with the compound] results in decreased expression of DMAC1 mRNA (PMID 36041667)
- [bisphenol A co-treated with bisphenol F co-treated with the compound] results in increased expression of DNAAF9 mRNA (PMID 36041667)
- [bisphenol A co-treated with bisphenol F co-treated with the compound] results in decreased expression of DNAJB13 mRNA (PMID 36041667)
- [bisphenol A co-treated with bisphenol F co-treated with the compound] results in decreased expression of DNAJB5 mRNA (PMID 36041667)
- [bisphenol A co-treated with bisphenol F co-treated with the compound] results in decreased expression of DNAJB6 mRNA (PMID 36041667)
- [bisphenol A co-treated with bisphenol F co-treated with the compound] results in decreased expression of DNAJC17 mRNA (PMID 36041667)
- [bisphenol A co-treated with bisphenol F co-treated with the compound] results in increased expression of DNAJC19 mRNA (PMID 36041667)
- [bisphenol A co-treated with bisphenol F co-treated with the compound] results in decreased expression of DNAJC6 mRNA (PMID 36041667)
- [bisphenol A co-treated with bisphenol F co-treated with the compound] results in decreased expression of DNAJC7 mRNA (PMID 36041667)
- [bisphenol A co-treated with bisphenol F co-treated with the compound] results in decreased expression of DNM1 mRNA (PMID 36041667)
- [bisphenol A co-treated with bisphenol F co-treated with the compound] results in decreased expression of DNMT1 mRNA (PMID 36041667)
- [bisphenol A co-treated with bisphenol F co-treated with the compound] results in decreased expression of DNMT3A mRNA (PMID 36041667)
- [bisphenol A co-treated with bisphenol F co-treated with the compound] results in increased expression of DNPEP mRNA (PMID 36041667)
- [bisphenol A co-treated with bisphenol F co-treated with the compound] results in decreased expression of DOCK8 mRNA (PMID 36041667)
- [bisphenol A co-treated with bisphenol F co-treated with the compound] results in decreased expression of DOHH mRNA (PMID 36041667)
- [bisphenol A co-treated with bisphenol F co-treated with the compound] results in decreased expression of DPY19L3 mRNA (PMID 36041667)
- [bisphenol A co-treated with bisphenol F co-treated with the compound] results in decreased expression of DRP2 mRNA (PMID 36041667)
- [bisphenol A co-treated with bisphenol F co-treated with the compound] results in decreased expression of DSCAML1 mRNA (PMID 36041667)
- [bisphenol A co-treated with bisphenol F co-treated with the compound] results in decreased expression of DSG3 mRNA (PMID 36041667)
- [bisphenol A co-treated with bisphenol F co-treated with the compound] results in increased expression of DTX3 mRNA (PMID 36041667)
- [bisphenol A co-treated with bisphenol F co-treated with the compound] results in increased expression of DUS2 mRNA (PMID 36041667)
- [bisphenol A co-treated with bisphenol F co-treated with the compound] results in decreased expression of DUSP7 mRNA (PMID 36041667)
- [bisphenol A co-treated with bisphenol F co-treated with the compound] results in increased expression of DYNC1H1 mRNA (PMID 36041667)
- [bisphenol A co-treated with bisphenol F co-treated with the compound] results in decreased expression of DYNC2I2 mRNA (PMID 36041667)
- [bisphenol A co-treated with bisphenol F co-treated with the compound] results in increased expression of DYNLL1 mRNA (PMID 36041667)
- [bisphenol A co-treated with bisphenol F co-treated with the compound] results in increased expression of DYNLRB1 mRNA (PMID 36041667)
- [bisphenol A co-treated with bisphenol F co-treated with the compound] results in decreased expression of DYRK1B mRNA (PMID 36041667)
- [bisphenol A co-treated with bisphenol F co-treated with the compound] results in decreased expression of E2F6 mRNA (PMID 36041667)
- [bisphenol A co-treated with bisphenol F co-treated with the compound] results in decreased expression of EBP mRNA (PMID 36041667)
- [bisphenol A co-treated with bisphenol F co-treated with the compound] results in decreased expression of ECI3 mRNA (PMID 36041667)
- [bisphenol A co-treated with bisphenol F co-treated with the compound] results in decreased expression of ECSCR mRNA (PMID 36041667)
- [bisphenol A co-treated with bisphenol F co-treated with the compound] results in decreased expression of EDEM2 mRNA (PMID 36041667)
- [bisphenol A co-treated with bisphenol F co-treated with the compound] results in increased expression of EEF1A1 mRNA (PMID 36041667)
- [bisphenol A co-treated with bisphenol F co-treated with the compound] results in decreased expression of EEF1B2 mRNA (PMID 36041667)
- [bisphenol A co-treated with bisphenol F co-treated with the compound] results in increased expression of EEF2 mRNA (PMID 36041667)
- [bisphenol A co-treated with bisphenol F co-treated with the compound] results in increased expression of EFCAB14 mRNA (PMID 36041667)
- [bisphenol A co-treated with bisphenol F co-treated with the compound] results in decreased expression of EFNB1 mRNA (PMID 36041667)
- [bisphenol A co-treated with bisphenol F co-treated with the compound] results in decreased expression of EFS mRNA (PMID 36041667)
- [bisphenol A co-treated with bisphenol F co-treated with the compound] results in increased expression of EGLN2 mRNA (PMID 36041667)
- [bisphenol A co-treated with bisphenol F co-treated with the compound] results in increased expression of EHBP1L1 mRNA (PMID 36041667)
- [bisphenol A co-treated with bisphenol F co-treated with the compound] results in increased expression of EHD3 mRNA (PMID 36041667)
- [bisphenol A co-treated with bisphenol F co-treated with the compound] results in decreased expression of EHHADH mRNA (PMID 36041667)
- [bisphenol A co-treated with bisphenol F co-treated with the compound] results in decreased expression of EHMT2 mRNA (PMID 36041667)

Compound: bisphenol S (MeSH C543008)
